# yfgHI

Organism: Escherichia coli K-12 MG1655
Source: RegulonDB 14.5
Location: 2629792-2630865, forward strand
Promoter sequences: the transcription start is the capital letter

Genes in order:
1. yfgH (b2505): lipoprotein YfgH
2. yfgI (b2506): nalidixic acid resistance protein YfgI

Transcription units:
- yfgH, yfgI. Weak evidence.
